Pathway figure: Ferroptosis reshapes the tumor immune microenvironment: molecular mechanisms, immune regulation, and therapeutic synergistic strategies
Paper: Ferroptosis reshapes the tumor immune microenvironment: molecular mechanisms, immune regulation, and therapeutic synergistic strategies. Zhuangwei Lv, et al. Front Immunol. 2026 Feb 27;17(NA). PMC12982389, F3
Candidate Homo sapiens genes, from OCR of the figure and alias matching: GLS2, GFPT1, ASS1, FTH1

Caption: Ferroptosis and amino acid metabolic pathways
